glutaredoxin (reduced) (cpd15481) in ModelSEED biochemistry

formula C6H9NO2R2S2, charge 0, mass 193.0

BiGG grxrd

Formed in:
- 2 GSH + glutaredoxin (oxidized) <=> Oxidized glutathione + glutaredoxin (reduced) (rxn08670, EC 1.8.4.2)
Consumed in:
- 3-phosphoadenylylsulfate + glutaredoxin (reduced) <=> Adenosine 3-5-bisphosphate + H+ + Sulfite + glutaredoxin (oxidized) (rxn09069, EC 1.8.4.8)
- ADP + glutaredoxin (reduced) <=> H2O + dADP + glutaredoxin (oxidized) (rxn09231)
- GDP + glutaredoxin (reduced) <=> H2O + dGDP + glutaredoxin (oxidized) (rxn09232)
- CDP + glutaredoxin (reduced) <=> H2O + dCDP + glutaredoxin (oxidized) (rxn09233)
- UDP + glutaredoxin (reduced) <=> H2O + dUDP + glutaredoxin (oxidized) (rxn09234)
- Arsenate + glutaredoxin (reduced) <=> Arsenite + Glutaredoxin disulfide (rxn13810)